Fatty acid biosynthesis in Pseudomonas putida (strain ATCC 47054 / DSM 6125 / CFBP 8728 / NCIMB 11950 / KT2440)

Class: Lipid metabolism

Member: Acyl carrier protein, gene acpP (PP_1915), UniProt Q88LL5
  Location: Cytoplasm
  Function: Carrier of the growing fatty acid chain in fatty acid biosynthesis.
  Evidence for the pathway: by sequence model
Member: 3-hydroxydecanoyl-[acyl-carrier-protein] dehydratase, gene fabA (PP_4174), UniProt Q88FC4, EC 4.2.1.59, 5.3.3.14
  a (3R)-hydroxyacyl-[ACP] = a (2E)-enoyl-[ACP] + H2O [RHEA:13097]
  (3R)-hydroxydecanoyl-[ACP] = (2E)-decenoyl-[ACP] + H2O [RHEA:41860]
  (2E)-decenoyl-[ACP] = (3Z)-decenoyl-[ACP] [RHEA:23568]
  Location: Cytoplasm
  Evidence for the pathway: by sequence model
Member: Enoyl-[acyl-carrier-protein] reductase [NADH], gene fabV (PP_4635), UniProt Q88E33, EC 1.3.1.9
  a 2,3-saturated acyl-[ACP] + NAD(+) = a (2E)-enoyl-[ACP] + NADH + H(+) [RHEA:10240]
  Evidence for the pathway: by sequence model
